Neuregulins: protective and reparative growth factors in multiple forms of cardiovascular disease
Neuregulins: protective and reparative growth factors in multiple forms of cardiovascular disease. Andrew Geissler, et al. Clin Sci (Lond). 2020 Oct;134(19):2623-2643. PMC7557502, F1

NRG-1 binds ErbB4 and induces dimerization with ErbB2, allowing receptor tyrosine kinase transphosphorylation. Activated ErbB receptors interact with and activate several pathways including RAS/ERK, PI3K/Akt, and Src/FAK []. Abbreviations: AKT, serine/threonine-specific protein kinase B; BAX, bcl-2-associated x protein; eNOS, endothelial nitric oxide synthase; ERK, extracellular signal-regulated kinase; FAK, focal adhesion kinase; GDP, guanosine diphosphate; GTP, guanosine triphosphate; GRB2, growth factor receptor-bound protein 2; MEK, mitogen-activated ERK kinase; mTOR, mammalian target of rapamycin; PDK1, phosphoinositide-dependent kinase 1; PIP3, phosphotidyl inositol (4,5,6)-triphosphate; PI3K, phosphatidyl inositol-3 kinase; p85, regulatory subunit of PI3K; Raf, proto-oncogene serine/threonine-protein kinase; Ras, Ras proteins, members of a large superfamily of small GTPases; SOS, son of sevenless; Src, proto-oncogene tyrosine-protein kinase.

Automatic matches of the figure's words to Homo sapiens gene names (unchecked): ERBB4, ERBB2, SRC, GRB2, PDK1, MTOR, BAX
